Organism: Escherichia coli K-12
EC: 2.5.1.47; 4.5.1.5
Copies in the complex: 2

## Function
Involved in cysteine biosynthetic process from serine. O(3)-acetyl-L-serine + H(2)S = L-cysteine + acetate.

## Reactions catalysed
O-Acetylserine + Hydrogen sulfide => Hydrogen Ion + Acetic acid + L-Cysteine
Hydrogen sulfide + O-Acetylserine <=> L-Cysteine + Acetic acid + Hydrogen Ion
L-Cysteine => Hydrogen Ion + Hydrogen sulfide + 2-Aminoacrylic acid

Enzyme or complex: O-acetylserine sulfhydrylase A (Cysteine synthase A, cysK, UniProt P0ABK5)